N(7)-methylguanine-tRNA biosynthesis in Chloroflexus aggregans (strain MD-66 / DSM 9485)

Class: tRNA modification

Member: tRNA (guanine-N(7)-)-methyltransferase, gene trmB (Cagg_3746), UniProt B8GAY2, EC 2.1.1.33
  guanosine(46) in tRNA + S-adenosyl-L-methionine = N(7)-methylguanosine(46) in tRNA + S-adenosyl-L-homocysteine [RHEA:42708]
  Function: Catalyzes the formation of N(7)-methylguanine at position 46 (m7G46) in tRNA.
  Evidence for the pathway: by sequence model
